Causal activity model. Organism: Homo sapiens.

1. cysteine-type endopeptidase activity, enabled by CASP1 [direct assay: PMID 39333773]
   input: ZNFX1 [PMID 39333773]
   occurs in: cytosol [PMID 39333773]
   part of: positive regulation of NLRP3 inflammasome complex assembly [PMID 39333773]
   directly negatively regulates (-) step 2 (ZNFX1 protein sequestering activity) [direct assay: PMID 39333773]

2. protein sequestering activity, enabled by ZNFX1 [direct assay: PMID 39333773]
   input: NLRP3 [PMID 39333773]
   occurs in: cytosol [PMID 39333773]
   part of: negative regulation of NLRP3 inflammasome complex assembly [PMID 39333773]
   directly negatively regulates (-) step 3 (NLRP3 cysteine-type endopeptidase activator activity) [direct assay: PMID 39333773]

3. cysteine-type endopeptidase activator activity, enabled by NLRP3 (part of NLRP3 inflammasome complex) [direct assay: PMID 16407889]
   input: CASP1 [PMID 16407889]
   occurs in: trans-Golgi network membrane [PMID 30487600]
   part of: NLRP3 inflammasome complex assembly [PMID 31189953]

Gene products: CASP1, NLRP3, ZNFX1

Model: ZNFX1 inhibits NLRP3 inflammasome. (Human)